A human disease entry

Genes:
- HSPG2 (heparan sulfate proteoglycan 2)

Networks:
- Cytoskeleton in muscle cells (nt06539)
- IgSF CAM signaling (nt06546)

This disease is Dyssegmental dysplasia.
KEGG disease H02155
Category: Congenital malformation

The dyssegmental dysplasia is a rare, autosomal recessive skeletal dysplasia with micromelia. There are two recognized types: the severe, lethal Silverman-Handmaker type (DDSH) and the milder Rolland-Desbuquois type. Individuals with DDSH also have a flat face, micrognathia, cleft palate and reduced joint mobility, and frequently have an encephalocele. DDSH is caused by a functional null mutation of perlecan gene (HSPG2).

Parent group:
- Heparan sulfate proteoglycan gene defects

Classification:
- Human diseases in ICD-11 classification > 20 Developmental anomalies > Multiple developmental anomalies or syndromes > LD24  Syndromes with skeletal anomalies as a major feature
- Pathway-based classification of diseases > Cellular processes > nt06546  IgSF CAM signaling
- Pathway-based classification of diseases > Cellular processes > nt06539  Cytoskeleton in muscle cells

Cross-references:
- ICD-11: LD24.3
- MeSH: C537998 C537999
- OMIM: 224410

References:
- Arikawa-Hirasawa E et al. Dyssegmental dysplasia, Silverman-Handmaker type, is caused by functional null mutations of the perlecan gene. Nat Genet 27:431-4 (2001) doi:10.1038/86941
